Regulon: NUT1 regulon
Organism: Saccharomyces cerevisiae S288c
Source: YEASTRACT+
Targets: 271 genes: 0 with DNA binding evidence, 271 with expression evidence, 0 with both
Sign: positive means that the factor raises the gene's expression
Systematic name: YGL151W
Product: Nut1p

Microarray analysis - WT vs TF Deletion (indirect evidence; Reimand 2010, PMID 20385592). Strain BY4741; S288C; R1158. Condition: Standard YPD conditions Dataset ewxtracted from The Longhorn Array Database (LAD). Transcription factor gene deletion. Genes positively regulated (189):
PAU8, AMN1, CHA1, HIS4, YCR050C, ABP1, YDL228C, GGC1, BDF2, NAT1, ARP2, GCV1, SLU7, BMH2, KIN1, AHA1, BUD26, YDR541C, RAD23, SMB1, ALD5, MET6, AVT6, YER152C, OXA1,
TMT1, YRF1-2, YFL068W, YFL067W, YFL066C, MIL1, MDJ1, SMC2, NUT1, CUE3, PYC1, SDS23, ERG4, MCY1, BUD9, CLC1, LSC2, PAU12, YRF1-3, YHL050C, YSC84, ARG4, MSC7, CDC12, YCK1,
CRP1, GND1, YHR217C, YHR219W, UBP7, LYS12, MMF1, TIM44, DSN1, LYS1, PAU1, ACO2, ERG20, MTC1, GZF3, SSC1, BAT2, SAC1, RPT1, PHD1, TFA1, SIS2, SSA2, IZH3, SED5,
ADE16, PDC1, MLO50, SHM2, SIC1, ALT1, IOC2, YLR111W, CFT2, PDC5, TOS4, ENT2, HRD3, CPR6, HSP60, LCB5, ACO1, VRP1, YLR349W, ILV5, SPP382, PAU4, YRF1-4, YRF1-5, ERO1,
ERG13, UTP14, YOX1, ERG6, YMR027W, ARG7, MOT3, HSC82, GCV2, GYL1, CEF1, SCJ1, GAS3, ERG8, TAF7, BCH1, PPA2, DSK2, FCP1, YMR315W, YRF1-6, YNL338W, EGT2, RFC3, PCL1,
RHO5, RAS2, MKS1, YDJ1, ARP5, IDH1, SIS1, CIT1, ABZ1, ARC35, DSE4, PAU6, HPF1, MCH4, WSC3, NDJ1, GPD2, GAL11, STI1, YOR041C, WHI2, LPL1, SGO1, UFE1, PTC5,
TMA46, BFR1, YOR263C, DSE3, SNU66, SCD5, MSC6, ALD4, YOR389W, YRF1-7, THI21, CLN2, HSP82, NAB3, AIM44, VPS30, SYH1, GCR1, TIM50, ALD6, LGE1, DIG1, SGF11, SVL3, SUV3,
SWI1, SEC8, YPR123C, SSA1, YBL113C, YBL112C, YBL109W, SHP1, PIN4, SLA1, ETR1, MRX18, KAR2, IMP21

Microarray analysis - WT vs TF Deletion (indirect evidence; Reimand 2010, PMID 20385592). Strain BY4741; S288C; R1158. Condition: Standard YPD conditions Dataset ewxtracted from The Longhorn Array Database (LAD). Transcription factor gene deletion. Genes negatively regulated (82):
PHO3, PHO5, MMS4, ICS2, SEC66, COS111, LDB17, EXP1, HEM25, ATG20, CBS1, ATP16, HEM13, RKM4, PEX10, PHM6, MNN1, SEC3, YER010C, TIR1, YFL040W, HSP12, ZRT1, BRR6, YBP2,
OLE1, YGR151C, SPL2, PHO12, RPL16A, RPI1, DPH1, PBS2, PHO86, SYS1, BNA1, RPA12, PMU1, CWP2, MBR1, RQT4, PTR2, RIX7, YLR156W, YLR159W, YLR161W, YCS4, YLR297W, DIF1, APT1,
SPO20, MSS1, RCH1, ARA2, GAT2, ICY1, GPI12, YNL234W, YGP1, POR1, YNR014W, NGL1, HTZ1, IZH2, TIR2, YOR225W, ISU2, YOR268C, NIP7, CUP9, MEI5, MRX11, YPR027C, YPR053C, FHL1,
PEX22, PHO11, YBR012C, TIP1, PRY1, NET1, YJL064W
